Protein SIC1 (SIC1, YLR079W, UniProt P38634); also called CDK inhibitor p40

Organism: Saccharomyces cerevisiae S288C
General function: regulation of cyclin-dependent protein serine/threonine kinase activity
Specific function: Substrate and inhibitor of the cyclin-dependent protein kinase CDC28. Its activity could be important for faithful segregation of chromosomes to daughter cells. It acts in response to a signal from a post-start checkpoint.

Pathways
Stress-activated signalling pathways: high osmolarity test 1 (PW002773)

Gene Ontology
Function: cytoplasm; regulation of cyclin-dependent protein serine/threonine kinase activity; G1/S transition of mitotic cell cycle; cyclin-dependent protein serine/threonine kinase inhibitor activity; negative regulation of macroautophagy; nucleus